choline biosynthesis III

Organisms with evidence: Arabidopsis thaliana col, Glycine max, Pisum sativum, Ricinus communis
Source: MetaCyc

Identifier: PWY-3561
Pathway class: Choline Biosynthesis
Part of: superpathway of choline biosynthesis
Expected taxonomic range: Archaea; Bacteria; Eukaryota
References: PMID 10806254, 11481443, 12215503, 10799484, 11461929, 14634155, 12232019, 8051126

Summary:
General Background

Choline is a fundamental metabolite in plants because of its contribution to the synthesis of the membrane phospholipid phosphatidylcholine, which accounts for 40 to 60% of lipids in non-plastid plant membranes [PMID 12215503]. Choline is also a precursor for the formation of glycine betaine ( glycine betaine biosynthesis III (plants)) in certain plants such as spinach, where this osmoprotectant is accumulated and confers also tolerance to salinity, drought, and other environmental stresses. In addition choline has been recognized as an essential nutrient for humans [PMID 11481443].

The choline biosynthetic pathway enables plants to decouple choline synthesis from lipid metabolism (Kennedy pathway - diacylglycerol and triacylglycerol biosynthesis) and provides them with the metabolic flexibility to adapt to environmental conditions where large and variable amounts of choline are beneficial for survival [PMID 11461929].

About This Pathway

The first step in choline biosynthesis is the direct decarboxylation of serine to ethanolamine [PMID 11461929], which is catalyzed by a serine decarboxylase unique to plants [PMID 14634155]. Ethanolamine is widely recognized as the entrance compound to choline biosynthesis.

The pathway variant displayed (nucleotide pathway) represents the biosynthetic route as found in diverse plant families. The synthesis of choline from ethanolamine may take place at three parallel pathways, where three consecutive N-methylation steps are carried out either on free-bases [Prudhomme92], phospho-bases [PMID 10799484], phosphatidyl-bases [PMID 11481443] or a mixture of the latter [Datko88c, Datko88b, Hitz81].

The synthesis of intermediates on both the phospho-base and phosphatidyl-base level includes the nucleotide pathway via CDP-phosphoaminoalcohol and the methylation pathway. However, it has been pointed out that the synthesis of phosphatidylethanolamine and phosphatidylcholine is characterized by a high degree of interaction and furcation on the various levels of arising intermediates. Consequently, it has been assumed that the reactions embedded in the nucleotide and methylation pathways may be two characteristics of one overall phosphoaminoalcohol pathway for the formation of phosphatidylcholine in plants [Kinney93].

The release of choline from the different pathway levels is also species-specific. Phosphocholine can either be directly dephosphorylated to release choline as observed in spinach [PMID 12232019] or incorporated into phosphatidylcholine with the subsequent release of choline, as in tobacco [PMID 10806254]. The latter reaction has been shown to be specifically catalyzed by phospholipase D ( phospholipases) in castor bean [PMID 8051126]. Although a well-defined physiological role of phospholipase D (PLD) still await further research, progress has been made to assign some members of the heterogeneous family of PLD's to distinct cellular functions [Kirk99]. The remaining enzymes involved in this pathway, phosphoaminoalcohol cytidylyltransferase and CDP-aminoalcohol phosphotransferase, cover a broader spectrum of substrates. This may be beneficial to process the heterogeneous mixture of possible substrates but it also indicates that the pathway flux is probably controlled more upstream [Kinney93].

Reaction steps:
1. CTP + phosphocholine + H+ => CDP-choline + diphosphate (EC 2.7.7.15; 2.7.7.15-RXN)
   enzyme: choline-phosphate cytidylyltransferase [Homo sapiens], encoded by PCYT1A (P49585); located in membrane
   enzyme: choline-phosphate cytidylyltransferase [Saccharomyces cerevisiae], encoded by PCT1 (YGR202C)
   enzyme: choline-phosphate cytidylyltransferase [Streptococcus pneumoniae], encoded by licC (spr1145); cofactors: Mg2+; inhibited by Ca2+; located in cytosol
   enzyme: cholinephosphate cytidylyltransferase, gene not recorded (protein cholinephosphate cytidylyltransferase subunit)
   enzyme: cholinephosphate cytidylyltransferase, gene not recorded; activated by (indol-3-yl)acetate
   enzyme: CTP:phosphocholine cytidylyltransferase [Treponema denticola], encoded by licCA (Q7WYX5)
   enzyme: cholinephosphate cytidylyltransferase [Pisum sativum], encoded by PCT2
2. a 1,2-diacyl-sn-glycerol + CDP-choline <=> a phosphatidylcholine + CMP + H+ (EC 2.7.8.2; RXN-5781)
   enzyme: cholinephosphotransferase, gene not recorded (protein aminoalcoholphosphotransferase); inhibited by CMP, Ca2+
   enzyme: diacylglycerol cholinephosphotransferase [Treponema denticola], encoded by CPT (Q73RR4); cofactors: Mn2+
   enzyme: CDP-choline:1,2-diacylglycerol cholinephosphotransferase, gene not recorded
   enzyme: CDP-choline:1,2-diacylglycerol cholinephosphotransferase, gene not recorded (protein aminoalcoholphosphotransferase); inhibited by CMP (allosteric), Ca2+
   enzyme: CDP-choline:1,2-diacylglycerol cholinephosphotransferase, gene not recorded; inhibited by CDP-ethanolamine (competitive), CDP-choline (competitive)
   enzyme: 1,2-diacyl-sn-glycerol cholinephosphotransferase [Homo sapiens], encoded by CEPT1 (PRO1101); cofactors: Mg2+; located in endoplasmic reticulum membrane
   enzyme: cholinephosphotransferase [Saccharomyces cerevisiae], encoded by CPT1 (YNL130C); cofactors: a phospholipid; activated by Mg2+; inhibited by octyl β-D-glucopyranoside, decylglucoside, CMP
   enzyme: cholinephosphotransferase, gene not recorded (protein aminoalcoholphosphotransferase); inhibited by Ca2+, CMP
   enzyme: CDP-choline:1,2-diacyl-sn-glycerol cholinephosphotransferase, gene not recorded (protein aminoalcoholphosphotransferase); inhibited by CMP (allosteric), Ca2+
   enzyme: CDP-choline:1,2-diacyl-sn-glycerol cholinephosphotransferase [Glycine max], encoded by AAPT1
   enzyme: CDP-choline:1,2-diacyl-sn-glycerol cholinephosphotransferase [Arabidopsis thaliana], encoded by AAPT1, AAPT2
3. a phosphatidylcholine + H2O => a 1,2-diacyl-sn-glycerol 3-phosphate + choline + H+ (EC 3.1.4.4; PHOSCHOL-RXN)
   enzyme: phospholipase D, gene not recorded
   enzyme: phospholipase D [Arabidopsis thaliana], encoded by PLD zeta (At3g16785); activated by a 1-phosphatidyl-1D-myo-inositol 4,5-bisphosphate
   enzyme: phospholipase D [Arabidopsis thaliana], encoded by PLD alpha (At3g15730); cofactors: Ca2+
   enzyme: phospholipase D [Arabidopsis thaliana], encoded by PLD beta (At2g42010); activated by a 1-phosphatidyl-1D-myo-inositol 4,5-bisphosphate, Ca2+, an L-1-phosphatidylethanolamine; inhibited by a neomycin
   enzyme: phospholipase D [Arabidopsis thaliana], encoded by PLD gamma (At4g11850); activated by Ca2+, an L-1-phosphatidylethanolamine, a 1-phosphatidyl-1D-myo-inositol 4,5-bisphosphate; inhibited by a neomycin
   enzyme: phospholipase D [Arabidopsis thaliana], encoded by PLD delta (At4g35790); activated by Ca2+, a 1-phosphatidyl-1D-myo-inositol 4,5-bisphosphate, oleate
   enzyme: phosphatidylcholine cholineesterase [Homo sapiens], encoded by PLD1 (Q13393); located in membrane, endoplasmic reticulum, Golgi apparatus
   enzyme: phospholipase D [Ricinus communis], encoded by L33686

Genes (17): PCYT1A, PCT1, licC, licCA, PCT2, CPT, CEPT1, CPT1, AAPT1, AAPT2, PLD zeta, PLD alpha, PLD beta, PLD gamma, PLD delta, PLD1, L33686
